formylmethanofuran---tetrahydromethanopterin N-formyltransferase
EC 2.3.1.101
Class: Transferases > Acyltransferases > Transferring groups other than aminoacyl groups
Systematic name: formylmethanofuran:5,6,7,8-tetrahydromethanopterin 5-formyltransferase
Also called: formylmethanofuran-tetrahydromethanopterin formyltransferase; formylmethanofuran:tetrahydromethanopterin formyltransferase; N-formylmethanofuran(CHO-MFR):tetrahydromethanopterin(H4MPT) formyltransferase; FTR; formylmethanofuran:5,6,7,8-tetrahydromethanopterin N5-formyltransferase

Reaction
* formylmethanofuran + 5,6,7,8-tetrahydromethanopterin = methanofuran + 5-formyl-5,6,7,8-tetrahydromethanopterin

Reactions in KEGG
* Formylmethanofuran + 5,6,7,8-Tetrahydromethanopterin <=> Methanofuran + 5-Formyl-5,6,7,8-tetrahydromethanopterin (R03390)

Substrates
* formylmethanofuran; 5,6,7,8-tetrahydromethanopterin

Products
* methanofuran; 5-formyl-5,6,7,8-tetrahydromethanopterin

Pathways
* Methane metabolism (map00680)
* Metabolic pathways (map01100)
* Microbial metabolism in diverse environments (map01120)

Comment
* Methanofuran is a complex 4-substituted furfurylamine and is involved in the formation of methane from CO2 in Methanobacterium thermoautotrophicum.

Orthologs
* formylmethanofuran--tetrahydromethanopterin N-formyltransferase (ftr, K00672)

History
* EC 2.3.1.101 created 1989

References
* Donnelly MI and Wolfe RS. The role of formylmethanofuran: tetrahydromethanopterin formyltransferase in methanogenesis from carbon dioxide. J Biol Chem 261:16653-9 (1986) PMID:3097011
* Leigh JA et al. Structure of methanofuran, the carbon-dioxide reduction factor of Methanobacterium thermoautotrophicum. J Am Chem Soc 106:3636-3640 (1984)
